MNXR195458: 2-hydroxy-6-oxohepta-2,4-dienoate acetylhydrolase

Reaction: (2E)-2-hydroxypenta-2,4-dienoate (MNXM1107795) + 2 H(+) (MNXM1) + acetate (MNXM26) = 2-Hydroxy-6-keto-2,4-heptadienoate (MNXM1363901) + H2O (WATER)
Mass and charge balanced.
EC numbers: 3.7.1.25 (2-hydroxy-6-oxohepta-2,4-dienoate hydrolase)

The same reaction in each source database:
- KEGG R05138 (2-hydroxy-6-oxohepta-2,4-dienoate acetylhydrolase): 2-Hydroxy-2,4-pentadienoate + Acetate <=> 2-Hydroxy-6-keto-2,4-heptadienoate + H2O
